A compound

Properties:
  Formula: C42H68O5
  Exact mass: 652.5067
  Mol weight: 652.98

Reactions:
  Heptaprenylglycerol + 2 Acetyl-CoA <=> this compound + 2 CoA (R12701, EC 2.3.1.-)

Pathways:
  Glycerophospholipid metabolism (map00564)
  Biosynthesis of secondary metabolites (map01110)

Name of this compound: Diacetylheptaprenylglycerol
KEGG compound C22342

Cross-references:
  PubChem: 497619702
